RHEA:34963: Na(+)(in) = Na(+)(out) (part 2 of 2)

Left side:
- Na(+) [sodium(1+)] (inside): CHEBI:29101; formula Na, charge 1; SMILES [Na+]
Right side:
- Na(+) [sodium(1+)] (outside): CHEBI:29101; formula Na, charge 1; SMILES [Na+]
Reaction SMILES (left to right): [Na+]>>[Na+]
Status: approved, transport across a membrane, chemically balanced.
Cross-references: Reactome R-HSA-2671885.5; Reactome R-HSA-2672334.5; Reactome R-HSA-2730664.4; Reactome R-HSA-3295580.2; Reactome R-HSA-399711.3; Reactome R-HSA-420980.3; Reactome R-HSA-426223.2; Reactome R-HSA-438037.4; Reactome R-HSA-451310.4; Reactome R-HSA-5576895.9; Reactome R-HSA-622325.5; Reactome R-HSA-9717374.2; Reactome R-HSA-9717382.2; Reactome R-HSA-9717383.2; Reactome R-HSA-9717395.2; Reactome R-HSA-9717396.2

- Neoceratodus forsteri (Australian lungfish) (Ceratodus forsteri): scnn1a, Epithelial sodium channel subunit alpha (H1AFJ5; experimental; PMID:23055064); scnn1b, Epithelial sodium channel subunit beta (H1AFJ6; experimental; PMID:23055064); scnn1g, Epithelial sodium channel subunit gamma (H1AFJ7; by similarity)
- Octopus bimaculoides (California two-spotted octopus): OCBIM_22006518mg, Chemotactile receptor for terpenes 1 (A0A0L8FVQ9; experimental; PMID:37045917, PMID:37045920, PMID:40532695)
- Onychomys torridus (Southern grasshopper mouse) (Hesperomys torridus): Scn10a, Sodium channel protein type 10 subunit alpha (P0DMA5; experimental; PMID:24159039)
- Opsanus tau (Oyster toadfish) (Gadus tau): asic1, Acid-sensing ion channel 1 (Q7T1N4; experimental; PMID:12947112)
- Oryctolagus cuniculus (Rabbit): SCNN1A, Epithelial sodium channel subunit alpha (O97741; by similarity); SCNN1B, Epithelial sodium channel subunit beta (O97742; by similarity); SCN9A, Sodium channel protein type 9 subunit alpha (Q28644; by similarity); CNGA2, Cyclic nucleotide-gated channel alpha-2 (Q28718; by similarity); SCNN1G, Epithelial sodium channel subunit gamma (Q28738; by similarity); KCNK1, Potassium channel subfamily K member 1 (Q5UE96; by similarity); Trpv1, Transient receptor potential cation channel subfamily V member 1 (Q6RX08; by similarity); HCN1, Potassium/sodium hyperpolarization-activated cyclic nucleotide-gated channel 1 (Q9MZS1; by similarity); VDAC1, Non-selective voltage-gated ion channel VDAC1 (Q9TT15; by similarity); HCN4, Potassium/sodium hyperpolarization-activated cyclic nucleotide-gated channel 4 (Q9TV66; experimental; PMID:10212270, PMID:34166608)
- Oryza sativa subsp. indica (Rice): HKT1, Cation transporter HKT1;5 (A2WNZ9; by similarity); HKT2, Cation transporter HKT2;1 (A2YGP9; experimental; PMID:11489190, PMID:11959905, PMID:12182709, PMID:12795699)
- Oryza sativa subsp. japonica (Rice): HKT2, Cation transporter HKT2;1 (Q0D9S3; experimental; PMID:11489190, PMID:11959905, PMID:12795699); HKT1, Cation transporter HKT1;5 (Q0JNB6; experimental; PMID:28488420); HKT1, Cation transporter HKT1;3 (Q6H501; experimental; PMID:19482918, PMID:25750424); HKT1, Cation transporter HKT1;1 (Q7XPF8; experimental; PMID:12795699, PMID:19482918); HAK2, Probable potassium transporter 2 (Q942X8; experimental; PMID:21084222)
- Rattus norvegicus (Rat): Cngb1, Cyclic nucleotide-gated channel beta-1 (A0A8I5ZN27; experimental; PMID:10377344); Tmem150c, Transmembrane protein 150C (B5DFH9; by similarity); Cldn15, Claudin-15 (D3ZQJ0; by similarity); Trpm2, Transient receptor potential cation channel subfamily M member 2 (E9PTA2; by similarity); Scn7a, Sodium channel protein type 7 subunit alpha (F1LQQ7; experimental; PMID:21084682); Scn9a, Sodium channel protein type 9 subunit alpha (O08562; by similarity); Trpc4, Short transient receptor potential channel 4 (O35119; by similarity); Asic3, Acid-sensing ion channel 3 (O35240; experimental; PMID:10842183, PMID:11120882, PMID:9261094, PMID:9368048); Trpv1, Transient receptor potential cation channel subfamily V member 1 (O35433; experimental; PMID:9349813); Kcnk3, Potassium channel subfamily K member 3 (O54912; by similarity); Scn8a, Sodium channel protein type 8 subunit alpha (O88420; curator inference; PMID:9603190); Scn11a, Sodium channel protein type 11 subunit alpha (O88457; experimental; PMID:10196578); Kcnq2, Potassium voltage-gated channel subfamily KQT member 2 (O88943; by similarity); Kcnq3, Potassium voltage-gated channel subfamily KQT member 3 (O88944; by similarity); Chrna3, Neuronal acetylcholine receptor subunit alpha-3 (P04757; by similarity); Scn1a, Sodium channel protein type 1 subunit alpha (P04774; by similarity); Scn2a, Sodium channel protein type 2 subunit alpha (P04775; experimental; PMID:24297919, PMID:28029095); Scn3a, Sodium channel protein type 3 subunit alpha (P08104; curator inference; PMID:25784299); Chrna4, Neuronal acetylcholine receptor subunit alpha-4 (P09483; by similarity); Chrne, Acetylcholine receptor subunit epsilon (P09660; by similarity); Chrna2, Neuronal acetylcholine receptor subunit alpha-2 (P12389; by similarity); Chrnb2, Neuronal acetylcholine receptor subunit beta-2 (P12390; by similarity); Chrnb3, Neuronal acetylcholine receptor subunit beta-3 (P12391; by similarity); Chrnb4, Neuronal acetylcholine receptor subunit beta-4 (P12392; by similarity); Scn5a, Sodium channel protein type 5 subunit alpha (P15389; experimental; PMID:24497506, PMID:31866066); Scn4a, Sodium channel protein type 4 subunit alpha (P15390; experimental; PMID:16303569, PMID:24497506, PMID:28012039); Chrng, Acetylcholine receptor subunit gamma (P18916; by similarity); Gria1, Glutamate receptor 1 (P19490; experimental; PMID:11773314, PMID:1709304); Gria2, Glutamate receptor 2 (P19491; experimental; PMID:11773314, PMID:1653450); Gria4, Glutamate receptor 4 (P19493; experimental; PMID:1370372); Chrna5, Neuronal acetylcholine receptor subunit alpha-5 (P20420; by similarity); Chrna1, Acetylcholine receptor subunit alpha (P25108; by similarity); Chrnb1, Acetylcholine receptor subunit beta (P25109; by similarity); Chrnd, Acetylcholine receptor subunit delta (P25110; by similarity); Aqp1, Aquaporin-1 (P29975; by similarity); Grin1, Glutamate receptor ionotropic, NMDA 1 (P35439; by similarity); Htr3a, 5-hydroxytryptamine receptor 3A (P35563; by similarity); Scnn1a, Epithelial sodium channel subunit alpha (P37089; experimental; PMID:8188647, PMID:8382172, PMID:9118951); Scnn1b, Epithelial sodium channel subunit beta (P37090; experimental; PMID:8107805); Scnn1g, Epithelial sodium channel subunit gamma (P37091; experimental; PMID:8107805, PMID:8188647); Grik2, Glutamate receptor ionotropic, kainate 2 (P42260; by similarity); Chrna6, Neuronal acetylcholine receptor subunit alpha-6 (P43143; by similarity); Chrna9, Neuronal acetylcholine receptor subunit alpha-9 (P43144; experimental; PMID:10713500); P2rx1, P2X purinoceptor 1 (P47824; by similarity); P2rx2, P2X purinoceptor 2 (P49653; experimental; PMID:8961184); P2rx3, P2X purinoceptor 3 (P49654; by similarity); P2rx4, P2X purinoceptor 4 (P51577; by similarity); P2rx5, P2X purinoceptor 5 (P51578; by similarity); Asic1, Acid-sensing ion channel 1 (P55926; experimental; PMID:11448963, PMID:9062189); Panx1, Pannexin-1 (P60570; by similarity); Cnga2, Cyclic nucleotide-gated channel alpha-2 (Q00195; experimental; PMID:10377344, PMID:1697649); Grin2a, Glutamate receptor ionotropic, NMDA 2A (Q00959; experimental; PMID:1350383); Grin2b, Glutamate receptor ionotropic, NMDA 2B (Q00960; experimental; PMID:11929923); Grin2c, Glutamate receptor ionotropic, NMDA 2C (Q00961; experimental; PMID:1350383); Chrna7, Neuronal acetylcholine receptor subunit alpha-7 (Q05941; by similarity); Piezo1, Piezo-type mechanosensitive ion channel component 1 (Q0KL00; by similarity); Cldn19, Claudin-19 (Q5QT56; by similarity); Grid1, Glutamate receptor ionotropic, delta-1 (Q62640; by similarity); Grin2d, Glutamate receptor ionotropic, NMDA 2D (Q62645; experimental; PMID:7512349); Cnga1, Cyclic nucleotide-gated channel alpha-1 (Q62927; by similarity); Asic2, Acid-sensing ion channel 2 (Q62962; experimental; PMID:10842183, PMID:8631835, PMID:9360943, PMID:9368048); Scn10a, Sodium channel protein type 10 subunit alpha (Q62968; experimental; PMID:8538791, PMID:8626372); Grid2, Glutamate receptor ionotropic, delta-2 (Q63226; by similarity); Cnga4, Cyclic nucleotide-gated channel alpha-4 (Q64359; experimental; PMID:10377344); P2rx7, P2X purinoceptor 7 (Q64663; experimental; PMID:8614837); Nalcn, Sodium leak channel NALCN (Q6Q760; by similarity); Trpa1, Transient receptor potential cation channel subfamily A member 1 (Q6RI86; by similarity); Trpm8, Transient receptor potential cation channel subfamily M member 8 (Q8R455; experimental; PMID:11882888); Grin3b, Glutamate receptor ionotropic, NMDA 3B (Q8VHN2; experimental; PMID:11823786); Cldn16, Claudin-16 (Q91Y55; by similarity); Clic5, Chloride intracellular channel protein 5 (Q9EPT8; by similarity); Cnga3, Cyclic nucleotide-gated channel alpha-3 (Q9ER33; experimental; PMID:11387380, PMID:15178415); Kcnk9, Potassium channel subfamily K member 9 (Q9ES08; by similarity); Trpm4, Transient receptor potential cation channel subfamily M member 4 (Q9ESQ5; experimental; PMID:16966582); Htr3b, 5-hydroxytryptamine receptor 3B (Q9JJ16; by similarity); Hcn4, Potassium/sodium hyperpolarization-activated cyclic nucleotide-gated channel 4 (Q9JKA7; by similarity); Hcn3, Potassium/sodium hyperpolarization-activated cyclic nucleotide-gated channel 3 (Q9JKA8; by similarity); Hcn2, Potassium/sodium hyperpolarization-activated cyclic nucleotide-gated channel 2 (Q9JKA9; experimental; PMID:21796099); Hcn1, Potassium/sodium hyperpolarization-activated cyclic nucleotide-gated channel 1 (Q9JKB0; by similarity); Chrna10, Neuronal acetylcholine receptor subunit alpha-10 (Q9JLB5; by similarity); Trpc1, Short transient receptor potential channel 1 (Q9QX01; by similarity); Asic5, Bile acid-sensitive ion channel (Q9R0W5; experimental; PMID:10457052, PMID:22735174, PMID:27679529); Grin3a, Glutamate receptor ionotropic, NMDA 3A (Q9R1M7; experimental; PMID:11823786, PMID:11929923); Trpc2, Short transient receptor potential channel 2 (Q9R283; by similarity); Tpcn1, Two pore calcium channel protein 1 (Q9WTN5; physiological direction right-to-left; by similarity); Aqp6, Aquaporin-6 (Q9WTY0; curator inference; PMID:10647010, PMID:12034750); Trpv2, Transient receptor potential cation channel subfamily V member 2 (Q9WUD2; experimental; PMID:10201375); Vdac1, Non-selective voltage-gated ion channel VDAC1 (Q9Z2L0; experimental; PMID:11485562); Kcnk1, Potassium channel subfamily K member 1 (Q9Z2T2; curator inference; PMID:19571146)
- Sepioloidea lineolata (Striped pyjama squid): CRB1, Chemotactile receptor for bitter tastants 1 (C0HMF8; experimental; PMID:37045917)
- Xenopus laevis (African clawed frog): grin1, Glutamate receptor ionotropic, NMDA 1 (A0A1L8F5J9; by similarity); grin2b, Glutamate receptor ionotropic, NMDA 2B (A7XY94; by similarity); grin2a, Glutamate receptor ionotropic, NMDA 2A (B7ZSK1; by similarity); scnn1b-b, Epithelial sodium channel subunit beta-2 (O13262; experimental; PMID:9159181); scnn1g-b, Epithelial sodium channel subunit gamma-2 (O13263; experimental; PMID:9159181); chrng, Acetylcholine receptor subunit gamma (P05376; by similarity); chrna1-b, Acetylcholine receptor subunit alpha-1-B (P05377; by similarity); chrnd, Acetylcholine receptor subunit delta (P09628; by similarity); chrna1-a, Acetylcholine receptor subunit alpha-1-A (P22456; by similarity); chrnb1, Acetylcholine receptor subunit beta (P49579; by similarity); chrne, Acetylcholine receptor subunit epsilon (P49580; by similarity); scnn1a, Epithelial sodium channel subunit alpha (P51167; experimental; PMID:7631745); scnn1b-a, Epithelial sodium channel subunit beta (P51169; experimental; PMID:7631745); scnn1g-a, Epithelial sodium channel subunit gamma (P51171; experimental; PMID:7631745); grik2, Glutamate receptor ionotropic, kainate 2 (Q91755; by similarity)
- Anolis carolinensis (Green anole) (American chameleon): SCNN1A, Epithelial sodium channel subunit alpha (H9GBX2; by similarity)
- Aquarana catesbeiana (American bullfrog) (Rana catesbeiana): SCNN1B, Epithelial sodium channel subunit beta (Q9W754; by similarity)
- Callithrix jacchus (White-tufted-ear marmoset) (Simia Jacchus): MCOLN3, Mucolipin-3 (F6RG56; by similarity)
- Canis lupus familiaris (Dog) (Canis familiaris): SCN10A, Sodium channel protein type 10 subunit alpha (O46669; by similarity); CNGA1, Cyclic nucleotide-gated channel alpha-1 (Q28279; by similarity); GRIN1, Glutamate receptor ionotropic, NMDA 1 (Q5R1P0; by similarity); GRIN2B, Glutamate receptor ionotropic, NMDA 2B (Q5R1P3; by similarity); TRPV1, Transient receptor potential cation channel subfamily V member 1 (Q697L1; by similarity); ZACN, Ligand-gated cation channel ZACN (Q866Y9; by similarity); CNGB3, Cyclic nucleotide-gated channel beta-3 (Q8MJD7; by similarity); SCNN1B, Epithelial sodium channel subunit beta (Q95165; by similarity); CLDN2, Claudin-2 (Q95KM6; by similarity); AQP1, Aquaporin-1 (Q9N2J4; by similarity)
- Carassius auratus (Goldfish): chrna3, Neuronal acetylcholine receptor subunit alpha-3 (P18845; by similarity); chrnb2, Neuronal acetylcholine receptor subunit beta-2 (P19370; by similarity)
- Cavia porcellus (Guinea pig): HTR3A, 5-hydroxytryptamine receptor 3A (O70212; by similarity); P2RX2, P2X purinoceptor 2 (O70397; by similarity); Trpv1, Transient receptor potential cation channel subfamily V member 1 (Q6R5A3; by similarity); KCNK1, Potassium channel subfamily K member 1 (Q8R454; by similarity); KCNK9, Potassium channel subfamily K member 9 (Q9JL58; by similarity); SCNN1A, Epithelial sodium channel subunit alpha (Q9R1N2; by similarity)
- Crocidura russula (Greater white-toothed shrew): CHRNA1, Acetylcholine receptor subunit alpha (P54248; by similarity)
- Electrophorus electricus (Electric eel) (Gymnotus electricus): chrna1, Acetylcholine receptor subunit alpha (P09688; by similarity); chrnb1, Acetylcholine receptor subunit beta (P09689; by similarity); chrnd, Acetylcholine receptor subunit delta (P09691; by similarity); chrng, Acetylcholine receptor subunit gamma (P09692; by similarity)
- Equus caballus (Horse): SCN4A, Sodium channel protein type 4 subunit alpha (Q28371; by similarity)
- Erinaceus concolor (Eastern European hedgehog) (Erinaceus roumanicus): CHRNA1, Acetylcholine receptor subunit alpha (P54249; by similarity)
- Felis catus (Cat) (Felis silvestris catus): CHRNA1, Acetylcholine receptor subunit alpha (P54250; by similarity)
- Herpestes ichneumon (Egyptian mongoose): CHRNA1, Acetylcholine receptor subunit alpha (P54251; by similarity)
- Macaca fascicularis (Crab-eating macaque) (Cynomolgus monkey): GRIK2, Glutamate receptor ionotropic, kainate 2 (Q38PU3; by similarity); GRIA4, Glutamate receptor 4 (Q38PU5; by similarity); GRIA2, Glutamate receptor 2 (Q38PU7; by similarity); GRIA1, Glutamate receptor 1 (Q38PU8; by similarity); MCOLN1, Mucolipin-1 (Q60HE8; by similarity)
- Macaca mulatta (Rhesus macaque): CHRNA7, Neuronal acetylcholine receptor subunit alpha-7 (Q866A2; by similarity)
- Mustela putorius furo (European domestic ferret) (Mustela furo): CHRNA4, Neuronal acetylcholine receptor subunit alpha-4 (Q19AE6; by similarity)
- Naja naja (Indian cobra): CHRNA1, Acetylcholine receptor subunit alpha (P14143; by similarity)
- Natrix tessellata (Dice snake) (Coronella tessellata): CHRNA1, Acetylcholine receptor subunit alpha (P14144; by similarity)
- Oryzias latipes (Japanese rice fish) (Japanese killifish): CALHM1, Calcium homeostasis modulator 1 (H2MCM1; by similarity)
- Ovis aries (Sheep): VDAC1, Non-selective voltage-gated ion channel VDAC1 (A0A6P7EFR0; by similarity); SCNN1B, Epithelial sodium channel subunit beta (O62816; by similarity); AQP1, Aquaporin-1 (P56401; by similarity)
- Pan troglodytes (Chimpanzee): SCNN1A, Epithelial sodium channel subunit alpha (H2Q5A1; by similarity); SCNN1G, Epithelial sodium channel subunit gamma (H2QAR5; by similarity); SCNN1B, Epithelial sodium channel subunit beta (H2QAR6; by similarity); SCNN1D, Epithelial sodium channel subunit delta (O46547; by similarity); GRIN2A, Glutamate receptor ionotropic, NMDA 2A (Q5IS45; by similarity); CHRNA5, Neuronal acetylcholine receptor subunit alpha-5 (Q5IS51; by similarity); CHRNA2, Neuronal acetylcholine receptor subunit alpha-2 (Q5IS52; by similarity); CHRNB3, Neuronal acetylcholine receptor subunit beta-3 (Q5IS75; by similarity); CHRNA6, Neuronal acetylcholine receptor subunit alpha-6 (Q5IS76; by similarity); CHRNA4, Neuronal acetylcholine receptor subunit alpha-4 (Q5IS77; by similarity)
- Pelodiscus sinensis (Chinese softshell turtle) (Trionyx sinensis): SCNN1B, Epithelial sodium channel subunit beta (K7FQW8; by similarity); SCNN1G, Epithelial sodium channel subunit gamma (K7FSQ4; by similarity); SCNN1A, Epithelial sodium channel subunit alpha (K7GET2; by similarity)
- Pongo abelii (Sumatran orangutan) (Pongo pygmaeus abelii): GRIA2, Glutamate receptor 2 (Q5R4M0; by similarity); AQP1, Aquaporin-1 (Q5R819; by similarity); CLDN10, Claudin-10 (Q5R8E5; by similarity); KCNK1, Potassium channel subfamily K member 1 (Q5RD07; by similarity); PANX1, Pannexin-1 (Q5REE3; by similarity)
- Sus scrofa (Pig): AQP1, Aquaporin-1 (Q6PQZ1; by similarity); VDAC1, Non-selective voltage-gated ion channel VDAC1 (Q9MZ16; by similarity)
- Takifugu rubripes (Japanese pufferfish) (Fugu rubripes): scn4ab, Sodium channel protein type 4 subunit alpha B (Q2XVR6; by similarity); scn4aa, Sodium channel protein type 4 subunit alpha A (Q2XVR7; by similarity)
- Tetraodon nigroviridis (Spotted green pufferfish) (Chelonodon nigroviridis): scn4ab, Sodium channel protein type 4 subunit alpha B (Q2XVR4; by similarity); scn4aa, Sodium channel protein type 4 subunit alpha A (Q2XVR5; by similarity)
- Tetronarce californica (Pacific electric ray) (Torpedo californica): CHRNA1, Acetylcholine receptor subunit alpha (P02710; by similarity); CHRNB1, Acetylcholine receptor subunit beta (P02712; by similarity); CHRNG, Acetylcholine receptor subunit gamma (P02714; by similarity); chrnd, Acetylcholine receptor subunit delta (P02718; by similarity)
- Torpedo marmorata (Marbled electric ray): CHRNA1, Acetylcholine receptor subunit alpha (P02711; by similarity)
- Xenopus tropicalis (Western clawed frog) (Silurana tropicalis): tmem87a, Golgi-pH regulating cation channel (Q28EW0; by similarity)

Literature: PMID:7512693, PMID:24776928, PMID:11387380, PMID:23063126, PMID:12815043
